Wu2007_MitochondrialTCAcycle (BioModels MODEL1006230090) (part 3 of 3)

Publication: PMID 17591785

This a model from the article:
Computer modeling of mitochondrial tricarboxylic acid cycle, oxidative phosphorylation, metabolite transport, and electrophysiology.
Wu F, Yang F, Vinnakota KC, Beard DA. J Biol Chem 2007 Aug 24;282(34):24525-37 17591785 ,
Abstract:
A computational model of mitochondrial metabolism and electrophysiology is introduced and applied to analysis of data from isolated cardiac mitochondria and data on phosphate metabolites in striated muscle in vivo. This model is constructed based on detailed kinetics and thermodynamically balanced reaction mechanisms and a strict accounting of rapidly equilibrating biochemical species. Since building such a model requires introducing a large number of adjustable kinetic parameters, a correspondingly large amount of independent data from isolated mitochondria respiring on different substrates and subject to a variety of protocols is used to parameterize the model and ensure that it is challenged by a wide range of data corresponding to diverse conditions. The developed model is further validated by both in vitro data on isolated cardiac mitochondria and in vivo experimental measurements on human skeletal muscle. The validated model is used to predict the roles of NAD and ADP in regulating the tricarboxylic acid cycle dehydrogenase fluxes, demonstrating that NAD is the more important regulator. Further model predictions reveal that a decrease of cytosolic pH value results in decreases in mitochondrial membrane potential and a corresponding drop in the ability of the mitochondria to synthesize ATP at the hydrolysis potential required for cellular function.
This model was taken from the CellML repository and automatically converted to SBML.
The original model was: Wu F, Yang F, Vinnakota KC, Beard DA. (2007) - version=1.0
The original CellML model was created by:
Geoffrey Nunns
The University of Auckland

- dKB_dMg = -(K_x * H_x / (K_K_P_H * K_Mg_P_H * P_H_x^2) + K_x * ATP_x / (K_K_P_ATP * K_Mg_P_ATP * P_ATP_x^2) + K_x * ADP_x / (K_K_P_ADP * K_Mg_P_ADP * P_ADP_x^2) + K_x * AMP_x / (K_K_P_AMP * K_Mg_P_AMP * P_AMP_x^2) + K_x * GTP_x / (K_K_P_ATP * K_Mg_P_ATP * P_GTP_x^2) + K_x * GDP_x / (K_K_P_ADP * K_Mg_P_ADP * P_GDP_x^2) + K_x * PI_x / (K_K_P_PI * K_Mg_P_PI * P_PI_x^2) + K_x * NADH_x / (K_K_P_NADH * K_Mg_P_NADH * P_NADH_x^2) + K_x * NAD_x / (K_K_P_NAD * K_Mg_P_NAD * P_NAD_x^2) + K_x * QH2_x_dQH2_x_dt / (K_K_P_QH2 * K_Mg_P_QH2 * P_QH2_x^2) + K_x * COQ_x_dCOQ_x_dt / (K_K_P_COQ * K_Mg_P_COQ * P_COQ_x^2) + K_x * PYR_x / (K_K_P_PYR * K_Mg_P_PYR * P_PYR_x^2) + K_x * OAA_x / (K_K_P_OAA * K_Mg_P_OAA * P_OAA_x^2) + K_x * ACCOA_x / (K_K_P_ACCOA * K_Mg_P_ACCOA * P_ACCOA_x^2) + K_x * CIT_x / (K_K_P_CIT * K_Mg_P_CIT * P_CIT_x^2) + K_x * ICIT_x / (K_K_P_ICIT * K_Mg_P_ICIT * P_ICIT_x^2) + K_x * AKG_x / (K_K_P_AKG * K_Mg_P_AKG * P_AKG_x^2) + K_x * SCOA_x / (K_K_P_SCOA * K_Mg_P_SCOA * P_SCOA_x^2) + K_x * COASH_x / (K_K_P_COASH * K_Mg_P_COASH * P_COASH_x^2) + K_x * SUC_x / (K_K_P_SUC * K_Mg_P_SUC * P_SUC_x^2) + K_x * FUM_x / (K_K_P_FUM * K_Mg_P_FUM * P_FUM_x^2) + K_x * MAL_x / (K_K_P_MAL * K_Mg_P_MAL * P_MAL_x^2) + K_x * GLU_x / (K_K_P_GLU * K_Mg_P_GLU * P_GLU_x^2) + K_x * ASP_x / (K_K_P_ASP * K_Mg_P_ASP * P_ASP_x^2) + K_x * K_x / (K_K_P_K * K_Mg_P_K * P_K_x^2) + K_x * Mg_x / (K_K_P_Mg * K_Mg_P_Mg * P_Mg_x^2) + K_x * O2_x_dO2_x_dt / (K_K_P_O2 * K_Mg_P_O2 * P_O2_x^2) + K_x * FADH2_x / (K_K_P_FADH2 * K_Mg_P_FADH2 * P_FADH2_x^2) + K_x * FAD_x / (K_K_P_FAD * K_Mg_P_FAD * P_FAD_x^2) + K_x * CO2_tot_x_dCO2_tot_x_dt / (K_K_P_CO2_tot * K_Mg_P_CO2_tot * P_CO2_tot_x^2))
- dKB_dK = (1 + H_x / K_H_P_H + Mg_x / K_Mg_P_H) * H_x / (K_K_P_H * P_H_x^2) + (1 + H_x / K_H_P_ATP + Mg_x / K_Mg_P_ATP) * ATP_x / (K_K_P_ATP * P_ATP_x^2) + (1 + H_x / K_H_P_ADP + Mg_x / K_Mg_P_ADP) * ADP_x / (K_K_P_ADP * P_ADP_x^2) + (1 + H_x / K_H_P_AMP + Mg_x / K_Mg_P_AMP) * AMP_x / (K_K_P_AMP * P_AMP_x^2) + (1 + H_x / K_H_P_ATP + Mg_x / K_Mg_P_ATP) * GTP_x / (K_K_P_ATP * P_GTP_x^2) + (1 + H_x / K_H_P_ADP + Mg_x / K_Mg_P_ADP) * GDP_x / (K_K_P_ADP * P_GDP_x^2) + (1 + H_x / K_H_P_PI + Mg_x / K_Mg_P_PI) * PI_x / (K_K_P_PI * P_PI_x^2) + (1 + H_x / K_H_P_NADH + Mg_x / K_Mg_P_NADH) * NADH_x / (K_K_P_NADH * P_NADH_x^2) + (1 + H_x / K_H_P_NAD + Mg_x / K_Mg_P_NAD) * NAD_x / (K_K_P_NAD * P_NAD_x^2) + (1 + H_x / K_H_P_QH2 + Mg_x / K_Mg_P_QH2) * QH2_x_dQH2_x_dt / (K_K_P_QH2 * P_QH2_x^2) + (1 + H_x / K_H_P_COQ + Mg_x / K_Mg_P_COQ) * COQ_x_dCOQ_x_dt / (K_K_P_COQ * P_COQ_x^2) + (1 + H_x / K_H_P_PYR + Mg_x / K_Mg_P_PYR) * PYR_x / (K_K_P_PYR * P_PYR_x^2) + (1 + H_x / K_H_P_OAA + Mg_x / K_Mg_P_OAA) * OAA_x / (K_K_P_OAA * P_OAA_x^2) + (1 + H_x / K_H_P_ACCOA + Mg_x / K_Mg_P_ACCOA) * ACCOA_x / (K_K_P_ACCOA * P_ACCOA_x^2) + (1 + H_x / K_H_P_CIT + Mg_x / K_Mg_P_CIT) * CIT_x / (K_K_P_CIT * P_CIT_x^2) + (1 + H_x / K_H_P_ICIT + Mg_x / K_Mg_P_ICIT) * ICIT_x / (K_K_P_ICIT * P_ICIT_x^2) + (1 + H_x / K_H_P_AKG + Mg_x / K_Mg_P_AKG) * AKG_x / (K_K_P_AKG * P_AKG_x^2) + (1 + H_x / K_H_P_SCOA + Mg_x / K_Mg_P_SCOA) * SCOA_x / (K_K_P_SCOA * P_SCOA_x^2) + (1 + H_x / K_H_P_COASH + Mg_x / K_Mg_P_COASH) * COASH_x / (K_K_P_COASH * P_COASH_x^2) + (1 + H_x / K_H_P_SUC + Mg_x / K_Mg_P_SUC) * SUC_x / (K_K_P_SUC * P_SUC_x^2) + (1 + H_x / K_H_P_FUM + Mg_x / K_Mg_P_FUM) * FUM_x / (K_K_P_FUM * P_FUM_x^2) + (1 + H_x / K_H_P_MAL + Mg_x / K_Mg_P_MAL) * MAL_x / (K_K_P_MAL * P_MAL_x^2) + (1 + H_x / K_H_P_GLU + Mg_x / K_Mg_P_GLU) * GLU_x / (K_K_P_GLU * P_GLU_x^2) + (1 + H_x / K_H_P_ASP + Mg_x / K_Mg_P_ASP) * ASP_x / (K_K_P_ASP * P_ASP_x^2) + (1 + H_x / K_H_P_K + Mg_x / K_Mg_P_K) * K_x / (K_K_P_K * P_K_x^2) + (1 + H_x / K_H_P_Mg + Mg_x / K_Mg_P_Mg) * Mg_x / (K_K_P_Mg * P_Mg_x^2) + (1 + H_x / K_H_P_O2 + Mg_x / K_Mg_P_O2) * O2_x_dO2_x_dt / (K_K_P_O2 * P_O2_x^2) + (1 + H_x / K_H_P_FADH2 + Mg_x / K_Mg_P_FADH2) * FADH2_x / (K_K_P_FADH2 * P_FADH2_x^2) + (1 + H_x / K_H_P_FAD + Mg_x / K_Mg_P_FAD) * FAD_x / (K_K_P_FAD * P_FAD_x^2) + (1 + H_x / K_H_P_CO2_tot + Mg_x / K_Mg_P_CO2_tot) * CO2_tot_x_dCO2_tot_x_dt / (K_K_P_CO2_tot * P_CO2_tot_x^2)
- J_H_t = (-J_pdh + 2 * J_cits - J_akgd + J_scoas + J_mdh + J_PYRH + J_GLUH + J_CITMAL - J_ASPGLU - 5 * J_C1 - 2 * J_C3 - 4 * J_C4 + (n_A - 1) * J_F1 + 2 * J_PIHt + J_Hle - J_KH) / W_x
- J_Mg_t = 0
- J_K_t = J_KH / W_x
- phi_H = -(H_x * dH_x_dt / (K_H_P_H * P_H_x) + H_x * dATP_x_dt / (K_H_P_ATP * P_ATP_x) + H_x * dADP_x_dt / (K_H_P_ADP * P_ADP_x) + H_x * dAMP_x_dt / (K_H_P_AMP * P_AMP_x) + H_x * dGTP_x_dt / (K_H_P_ATP * P_GTP_x) + H_x * dGDP_x_dt / (K_H_P_ADP * P_GDP_x) + H_x * dPI_x_dt / (K_H_P_PI * P_PI_x) + H_x * dNADH_x_dt / (K_H_P_NADH * P_NADH_x) + H_x * dNAD_x_dt / (K_H_P_NAD * P_NAD_x) + H_x * dQH2_x_dt / (K_H_P_QH2 * P_QH2_x) + H_x * dCOQ_x_dt / (K_H_P_COQ * P_COQ_x) + H_x * dPYR_x_dt / (K_H_P_PYR * P_PYR_x) + H_x * dOAA_x_dt / (K_H_P_OAA * P_OAA_x) + H_x * dACCOA_x_dt / (K_H_P_ACCOA * P_ACCOA_x) + H_x * dCIT_x_dt / (K_H_P_CIT * P_CIT_x) + H_x * dICIT_x_dt / (K_H_P_ICIT * P_ICIT_x) + H_x * dAKG_x_dt / (K_H_P_AKG * P_AKG_x) + H_x * dSCOA_x_dt / (K_H_P_SCOA * P_SCOA_x) + H_x * dCOASH_x_dt / (K_H_P_COASH * P_COASH_x) + H_x * dSUC_x_dt / (K_H_P_SUC * P_SUC_x) + H_x * dFUM_x_dt / (K_H_P_FUM * P_FUM_x) + H_x * dMAL_x_dt / (K_H_P_MAL * P_MAL_x) + H_x * dGLU_x_dt / (K_H_P_GLU * P_GLU_x) + H_x * dASP_x_dt / (K_H_P_ASP * P_ASP_x) + H_x * dK_x_dt / (K_H_P_K * P_K_x) + H_x * dMg_x_dt / (K_H_P_Mg * P_Mg_x) + H_x * dO2_x_dt / (K_H_P_O2 * P_O2_x) + H_x * dFADH2_x_dt / (K_H_P_FADH2 * P_FADH2_x) + H_x * dFAD_x_dt / (K_H_P_FAD * P_FAD_x) + H_x * dCO2_tot_x_dt / (K_H_P_CO2_tot * P_CO2_tot_x)) + J_H_t
- phi_Mg = -(Mg_x * dH_x_dt / (K_Mg_P_H * P_H_x) + Mg_x * dATP_x_dt / (K_Mg_P_ATP * P_ATP_x) + Mg_x * dADP_x_dt / (K_Mg_P_ADP * P_ADP_x) + Mg_x * dAMP_x_dt / (K_Mg_P_AMP * P_AMP_x) + Mg_x * dGTP_x_dt / (K_Mg_P_ATP * P_GTP_x) + Mg_x * dGDP_x_dt / (K_Mg_P_ADP * P_GDP_x) + Mg_x * dPI_x_dt / (K_Mg_P_PI * P_PI_x) + Mg_x * dNADH_x_dt / (K_Mg_P_NADH * P_NADH_x) + Mg_x * dNAD_x_dt / (K_Mg_P_NAD * P_NAD_x) + Mg_x * dQH2_x_dt / (K_Mg_P_QH2 * P_QH2_x) + Mg_x * dCOQ_x_dt / (K_Mg_P_COQ * P_COQ_x) + Mg_x * dPYR_x_dt / (K_Mg_P_PYR * P_PYR_x) + Mg_x * dOAA_x_dt / (K_Mg_P_OAA * P_OAA_x) + Mg_x * dACCOA_x_dt / (K_Mg_P_ACCOA * P_ACCOA_x) + Mg_x * dCIT_x_dt / (K_Mg_P_CIT * P_CIT_x) + Mg_x * dICIT_x_dt / (K_Mg_P_ICIT * P_ICIT_x) + Mg_x * dAKG_x_dt / (K_Mg_P_AKG * P_AKG_x) + Mg_x * dSCOA_x_dt / (K_Mg_P_SCOA * P_SCOA_x) + Mg_x * dCOASH_x_dt / (K_Mg_P_COASH * P_COASH_x) + Mg_x * dSUC_x_dt / (K_Mg_P_SUC * P_SUC_x) + Mg_x * dFUM_x_dt / (K_Mg_P_FUM * P_FUM_x) + Mg_x * dMAL_x_dt / (K_Mg_P_MAL * P_MAL_x) + Mg_x * dGLU_x_dt / (K_Mg_P_GLU * P_GLU_x) + Mg_x * dASP_x_dt / (K_Mg_P_ASP * P_ASP_x) + Mg_x * dK_x_dt / (K_Mg_P_K * P_K_x) + Mg_x * dMg_x_dt / (K_Mg_P_Mg * P_Mg_x) + Mg_x * dO2_x_dt / (K_Mg_P_O2 * P_O2_x) + Mg_x * dFADH2_x_dt / (K_Mg_P_FADH2 * P_FADH2_x) + Mg_x * dFAD_x_dt / (K_Mg_P_FAD * P_FAD_x) + Mg_x * dCO2_tot_x_dt / (K_Mg_P_CO2_tot * P_CO2_tot_x)) + J_Mg_t
- phi_K = -(K_x * dH_x_dt / (K_K_P_H * P_H_x) + K_x * dATP_x_dt / (K_K_P_ATP * P_ATP_x) + K_x * dADP_x_dt / (K_K_P_ADP * P_ADP_x) + K_x * dAMP_x_dt / (K_K_P_AMP * P_AMP_x) + K_x * dGTP_x_dt / (K_K_P_ATP * P_GTP_x) + K_x * dGDP_x_dt / (K_K_P_ADP * P_GDP_x) + K_x * dPI_x_dt / (K_K_P_PI * P_PI_x) + K_x * dNADH_x_dt / (K_K_P_NADH * P_NADH_x) + K_x * dNAD_x_dt / (K_K_P_NAD * P_NAD_x) + K_x * dQH2_x_dt / (K_K_P_QH2 * P_QH2_x) + K_x * dCOQ_x_dt / (K_K_P_COQ * P_COQ_x) + K_x * dPYR_x_dt / (K_K_P_PYR * P_PYR_x) + K_x * dOAA_x_dt / (K_K_P_OAA * P_OAA_x) + K_x * dACCOA_x_dt / (K_K_P_ACCOA * P_ACCOA_x) + K_x * dCIT_x_dt / (K_K_P_CIT * P_CIT_x) + K_x * dICIT_x_dt / (K_K_P_ICIT * P_ICIT_x) + K_x * dAKG_x_dt / (K_K_P_AKG * P_AKG_x) + K_x * dSCOA_x_dt / (K_K_P_SCOA * P_SCOA_x) + K_x * dCOASH_x_dt / (K_K_P_COASH * P_COASH_x) + K_x * dSUC_x_dt / (K_K_P_SUC * P_SUC_x) + K_x * dFUM_x_dt / (K_K_P_FUM * P_FUM_x) + K_x * dMAL_x_dt / (K_K_P_MAL * P_MAL_x) + K_x * dGLU_x_dt / (K_K_P_GLU * P_GLU_x) + K_x * dASP_x_dt / (K_K_P_ASP * P_ASP_x) + K_x * dK_x_dt / (K_K_P_K * P_K_x) + K_x * dMg_x_dt / (K_K_P_Mg * P_Mg_x) + K_x * dO2_x_dt / (K_K_P_O2 * P_O2_x) + K_x * dFADH2_x_dt / (K_K_P_FADH2 * P_FADH2_x) + K_x * dFAD_x_dt / (K_K_P_FAD * P_FAD_x) + K_x * dCO2_tot_x_dt / (K_K_P_CO2_tot * P_CO2_tot_x)) + J_K_t
- alpha_H = 1 + dHB_dH + B_x / (K_BX * (1 + H_x / K_BX)^2)
- alpha_Mg = 1 + dMgB_dMg
- alpha_K = 1 + dKB_dK
- D = alpha_H * dKB_dMg * dMgB_dK + alpha_K * dHB_dMg * dMgB_dH + alpha_Mg * dHB_dK * dKB_dH - alpha_Mg * alpha_K * alpha_H - dHB_dK * dKB_dMg * dMgB_dH - dHB_dMg * dMgB_dK * dKB_dH

Parameters
time_Environment (time) second; ExpType = 1; StateType = 2; F = 0.096484 kilojoule per mole per millivolt; W_x = 0.651384; W_i = 0.072376; gamma = 5.99 per micrometer; rho_m = 272500 mg per mitochondria; n_A = 3; p_PI = 327 micrometer per second; p_A = 85 micrometer per second; p_TI = 85 micrometer per second
k_mADP = 3.5e-06 molar; theta = 0.6; k_O2 = 0.00012 molar; NAD_tot = 0.00297 molar; Q_tot = 0.00135 molar; cytC_tot = 0.0027 molar; A_tot = 0.01 molar; CR_tot = 0.0427 molar; CO2_tot_x_parameters (CO2_tot_x) = 0.0214 molar; FAD_tot = 0.0001 molar; C_IM = 6.75e-06 mole per l mito volume per mv; X_pdh = 0.205094 mole per second per l mito volume
X_cits = 9.82531 mole per second per l mito volume; X_acon = 0.0276654 mole per second per l mito volume; X_isod = 0.492048 mole per second per l mito volume; X_akgd = 0.08763 mole per second per l mito volume; K_ir_akgd = 6.04e-07 molar; X_scoas = 0.44852 mole per second per l mito volume; X_sdh = 0.0857887 mole per second per l mito volume; X_fum = 0.00707728 mole per second per l mito volume; X_mdh = 0.07706 mole per second per l mito volume; X_ndk = 0.0255435 mole per second per l mito volume; X_got = 4.55139 mole per second per l mito volume; X_PYRH = 2.99678e+08 mole per second per l mito volume per molar per molar
X_GLUH = 2.72511e+08 mole per second per l mito volume per molar per molar; X_CITMAL = 80.4321 mole per second per l mito volume per molar per molar; X_AKGMAL = 0.282091 mole per second per l mito volume; X_SUCMAL = 96.9956 mole per second per l mito volume per molar per molar; X_MALPI = 16.0624 mole per second per l mito volume per molar per molar; X_ASPGLU = 5.86562e-05 mole per second per l mito volume; X_C1 = 32364.8 mole per second per l mito volume per molar per molar; X_C3 = 0.790814; k_PI_1 = 3.24891e-05 molar; k_PI_2 = 0.00347454 molar; X_C4 = 0.000107609 mole per second per l mito volume per molar; X_F1 = 8120.39 mole per second per l mito volume per molar
X_ANT = 0.00752212 mole per second per l mito volume; X_PiHt = 3.33557e+07 mole per second per l mito volume per molar; k_PiHt = 0.00161252 molar; X_KH = 4.75802e+06 mole per second per l mito volume per molar per molar; X_Hle = 302.093 mole per second per l mito volume per molar per mv; J_AtC = 0 mole per second per l cyto volume; dGf1_H2O = -235.74 kilojoule per mole; dGf1_O2 = 16.4 kilojoule per mole; dGf1_NADH = 39.31 kilojoule per mole; dGf1_NAD = 18.1 kilojoule per mole; dGf1_QH2 = -23.3 kilojoule per mole; dGf1_COQ = 65.17 kilojoule per mole
dGf1_ATP = -2771 kilojoule per mole; dGf1_ADP = -1903.96 kilojoule per mole; dGf1_AMP = -1034.66 kilojoule per mole; dGf1_GTP = -2771 kilojoule per mole; dGf1_GDP = -1903.96 kilojoule per mole; dGf1_Cred = -27.41 kilojoule per mole; dGf1_Cox = -6.52 kilojoule per mole; dGf1_Pi = -1098.27 kilojoule per mole; dGf1_PCr = 0 kilojoule per mole; dGf1_Cr = -252.68 kilojoule per mole; dGf1_FADH2 = -67.6 kilojoule per mole; dGf1_FAD = 19.55 kilojoule per mole
dGf1_COASH = -0.72 kilojoule per mole; dGf1_ACCOA = -178.19 kilojoule per mole; dGf1_OAA = -794.74 kilojoule per mole; dGf1_CIT = -1165.59 kilojoule per mole; dGf1_ICIT = -1158.94 kilojoule per mole; dGf1_AKG = -793.41 kilojoule per mole; dGf1_SCOA = -507.55 kilojoule per mole; dGf1_SUC = -690.44 kilojoule per mole; dGf1_FUM = -603.32 kilojoule per mole; dGf1_MAL = -842.66 kilojoule per mole; dGf1_ASP = -692.26 kilojoule per mole; dGf1_GLU = -692.4 kilojoule per mole
dGf1_CO2_tot = -530.71 kilojoule per mole; dGf1_PYR = -470.82 kilojoule per mole; dGf1_GLC = -907.21 kilojoule per mole; dGf1_G6P = -1758.87 kilojoule per mole; K_Mg_P_COASH (K_Mg) = 1e+20 molar; K_K_P_COASH (K_K) = 1e+20 molar; K_H_P_OAA (K_H) = 1e+20 molar; K_K_P_OAA (K_K) = 1e+20 molar; K_K_P_ICIT (K_K) = 1e+20 molar; K_Mg_P_SCOA (K_Mg) = 1e+20 molar; K_K_P_SCOA (K_K) = 1e+20 molar; K_Mg_P_FUM (K_Mg) = 1e+20 molar
K_K_P_FUM (K_K) = 1e+20 molar; K_Mg_P_CO2_tot (K_Mg) = 1e+20 molar; K_K_P_CO2_tot (K_K) = 1e+20 molar; K_H_P_PYR (K_H) = 1e+20 molar; K_K_P_PYR (K_K) = 1e+20 molar; K_Mg_P_G6P (K_Mg) = 1e+20 molar; K_K_P_G6P (K_K) = 1e+20 molar; K_K_P_GLU (K_K) = 1e+20 molar; K_K_P_ASP (K_K) = 1e+20 molar; K_H_P_GLC (K_H) = 1e+20 molar; K_Mg_P_GLC (K_Mg) = 1e+20 molar; K_K_P_GLC (K_K) = 1e+20 molar
K_H_P_NAD (K_H) = 1e+20 molar; K_Mg_P_NAD (K_Mg) = 1e+20 molar; K_K_P_NAD (K_K) = 1e+20 molar; K_H_P_NADH (K_H) = 1e+20 molar; K_Mg_P_NADH (K_Mg) = 1e+20 molar; K_K_P_NADH (K_K) = 1e+20 molar; K_H_P_QH2 (K_H) = 1e+20 molar; K_Mg_P_QH2 (K_Mg) = 1e+20 molar; K_K_P_QH2 (K_K) = 1e+20 molar; K_H_P_COQ (K_H) = 1e+20 molar; K_Mg_P_COQ (K_Mg) = 1e+20 molar; K_K_P_COQ (K_K) = 1e+20 molar
K_H_P_ACCOA (K_H) = 1e+20 molar; K_Mg_P_ACCOA (K_Mg) = 1e+20 molar; K_K_P_ACCOA (K_K) = 1e+20 molar; K_H_P_AKG (K_H) = 1e+20 molar; K_Mg_P_AKG (K_Mg) = 1e+20 molar; K_K_P_AKG (K_K) = 1e+20 molar; K_H_P_O2 (K_H) = 1e+20 molar; K_Mg_P_O2 (K_Mg) = 1e+20 molar; K_K_P_O2 (K_K) = 1e+20 molar; K_H_P_FADH2 (K_H) = 1e+20 molar; K_Mg_P_FADH2 (K_Mg) = 1e+20 molar; K_K_P_FADH2 (K_K) = 1e+20 molar
K_H_P_FAD (K_H) = 1e+20 molar; K_Mg_P_FAD (K_Mg) = 1e+20 molar; K_K_P_FAD (K_K) = 1e+20 molar; K_H_P_H (K_H) = 1e+20 molar; K_Mg_P_H (K_Mg) = 1e+20 molar; K_K_P_H (K_K) = 1e+20 molar; K_H_P_Mg (K_H) = 1e+20 molar; K_Mg_P_Mg (K_Mg) = 1e+20 molar; K_K_P_Mg (K_K) = 1e+20 molar; K_H_P_K (K_H) = 1e+20 molar; K_Mg_P_K (K_Mg) = 1e+20 molar; K_K_P_K (K_K) = 1e+20 molar
K_mA_J_pdh (K_mA) = 3.83e-05 molar; K_mB_J_pdh (K_mB) = 9.9e-06 molar; K_mC_J_pdh (K_mC) = 6.07e-05 molar; K_iACCOA = 4.02e-05 molar; K_iNADH = 4e-05 molar; minCon_J_pdh (minCon) = 1e-32 molar; K_mA_J_cits (K_mA) = 4e-06 molar; K_mB_J_cits (K_mB) = 1.4e-05 molar; K_ia_J_cits (K_ia) = 3.33e-06 molar; K_iCIT_J_cits (K_iCIT) = 0.0016 molar; K_iATP_J_cits (K_iATP) = 0.0009 molar; K_iADP_J_cits (K_iADP) = 0.0018 molar
K_iAMP_J_cits (K_iAMP) = 0.006 molar; K_iCOASH = 6.7e-05 molar; K_iSCOA = 0.00014 molar; K_mA_J_acon (K_mA) = 0.001161 molar; K_mP_J_acon (K_mP) = 0.000434 molar; K_mA_J_isod (K_mA) = 7.4e-05 molar; K_mB_J_isod (K_mB) = 0.000183 molar; K_ib_J_isod (K_ib) = 2.38e-05 molar; K_iq_J_isod (K_iq) = 2.9e-05 molar; n_H = 3; K_iATP_J_isod (K_iATP) = 9.1e-05 molar; K_aADP_J_isod (K_aADP) = 5e-05 molar
minCon_J_isod (minCon) = 1e-32 molar; K_mA_J_akgd (K_mA) = 8e-05 molar; K_mB_J_akgd (K_mB) = 5.5e-05 molar; K_mC_J_akgd (K_mC) = 2.1e-05 molar; K_iq_J_akgd (K_iq) = 6.9e-06 molar; K_ir1 = 6.01053e-07 molar; K_ir2 = 1000 molar; K_iATP_J_akgd (K_iATP) = 5e-05 molar; K_aADP_J_akgd (K_aADP) = 0.0001 molar; minCon_J_akgd (minCon) = 1e-32 molar; K_ia_J_scoas (K_ia) = 5.5e-06 molar; K_ib_J_scoas (K_ib) = 0.0001 molar
K_ic = 0.002 molar; K_ip_J_scoas (K_ip) = 2e-05 molar; K_iq_J_scoas (K_iq) = 0.003 molar; K_ir = 1.11e-05 molar; K_mA_J_scoas (K_mA) = 1.6e-05 molar; K_mB_J_scoas (K_mB) = 5.5e-05 molar; K_mC_J_scoas (K_mC) = 0.00066 molar; K_mP_J_scoas (K_mP) = 2e-05 molar; K_mQ_J_scoas (K_mQ) = 0.00088 molar; K_mR = 1.11e-05 molar; K_ia_J_sdh (K_ia) = 0.00012 molar; K_iq_J_sdh (K_iq) = 0.001275 molar
K_mSUC = 0.000467 molar; K_mCOQ = 0.00048 molar; K_mQH2 = 2.45e-06 molar; K_mFUM_J_sdh (K_mFUM) = 0.0012 molar; K_iOAA = 1.5e-06 molar; K_aSUC = 0.00045 molar; K_aFUM = 0.000375 molar; K_mFUM_J_fum (K_mFUM) = 4.47e-05 molar; K_mMAL_J_fum (K_mMAL) = 0.0001977 molar; K_iCIT_J_fum (K_iCIT) = 0.0035 molar; K_iATP_J_fum (K_iATP) = 4e-05 molar; K_iADP_J_fum (K_iADP) = 0.0004 molar
K_iGTP = 8e-05 molar; K_iGDP = 0.00033 molar; K_ia_J_mdh (K_ia) = 0.000279 molar; K_ib_J_mdh (K_ib) = 0.00036 molar; K_ip_J_mdh (K_ip) = 5.5e-06 molar; K_iq_J_mdh (K_iq) = 3.18e-06 molar; K_mNAD = 9.055e-05 molar; K_mMAL_J_mdh (K_mMAL) = 0.00025 molar; K_mOAA = 6.128e-06 molar; K_mNADH = 2.58e-06 molar; K_iATP_J_mdh (K_iATP) = 0.0001832 molar; K_iADP_J_mdh (K_iADP) = 0.0003944 molar
K_iAMP_J_mdh (K_iAMP) = 0.00042 molar; K_ia_J_ndk (K_ia) = 0.00017 molar; K_ib_J_ndk (K_ib) = 0.0001436 molar; K_ip_J_ndk (K_ip) = 0.0001466 molar; K_iq_J_ndk (K_iq) = 0.0001565 molar; K_mA_J_ndk (K_mA) = 0.000111 molar; K_mB_J_ndk (K_mB) = 0.0001 molar; K_mP_J_ndk (K_mP) = 0.00026 molar; K_mQ_J_ndk (K_mQ) = 0.000278 molar; K_iAMP_J_ndk (K_iAMP) = 0.00065 molar; minCon_J_ndk (minCon) = 1e-32 molar; K_ia_J_got (K_ia) = 0.00348 molar
K_ib_J_got (K_ib) = 0.00071 molar; K_ip_J_got (K_ip) = 5e-05 molar; K_iq_J_got (K_iq) = 0.0084 molar; K_mA_J_got (K_mA) = 0.0039 molar; K_mB_J_got (K_mB) = 0.00043 molar; K_mP_J_got (K_mP) = 8.8e-05 molar; K_mQ_J_got (K_mQ) = 0.0089 molar; K_iAKG = 0.0166 molar; minCon_J_got (minCon) = 1e-32 molar; K_mAKGi = 0.0003 molar; K_mAKGx = 0.00017 molar; K_mMALi = 0.0014 molar
K_mMALx = 0.0007 molar; K_iASPi = 2.8e-05 molar; K_iASPx = 0.0028 molar; K_iGLUi = 0.00018 molar; K_iGLUx = 0.0016 molar; m = 1.8; pKa_ASPGLU = 6.5; zero = 0 micrometer per second; minCon_J_C3 (minCon) = 1e-32 molar; minCon_J_C4 (minCon) = 1e-32 molar; minCond_J_ANT (minCond) = 1e-09 molar; minCond_J_Hle (minCond) = 1e-09 millivolt
K_ia_J_HK (K_ia) = 0.001 molar; K_ib_J_HK (K_ib) = 4.7e-05 molar; K_ip_J_HK (K_ip) = 4.7e-05 molar; K_iq_J_HK (K_iq) = 0.001 molar; K_mA_J_HK (K_mA) = 0.001 molar; K_mB_J_HK (K_mB) = 4.7e-05 molar; K_mP_J_HK (K_mP) = 4.7e-05 molar; K_mQ_J_HK (K_mQ) = 0.001 molar; Ki_G6P = 1e-05 molar; X_CK = 1e+07 mole per second per l cyto volume per molar per molar; X_AK = 1e+07 mole per second per l mito volume per molar per molar; dPsi = -14.087 millivolt
ATP_x = 1.025e-11 molar; ADP_x = 0.01 molar; AMP_x = 1e-06 molar; dAMP_x_dt = 0 molar per second; GTP_x = 2.7157e-10 molar; GDP_x = 0.005 molar; PI_x = 0.00029918 molar; NADH_x = 8.4842e-21 molar; QH2_x_dQH2_x_dt (QH2_x) = 0 molar; PYR_x = 1.2076e-11 molar; ACCOA_x = 2.5507e-12 molar; CIT_x = 6.8151e-05 molar
ICIT_x = 9.3558e-07 molar; AKG_x = 4.7979e-11 molar; SCOA_x = 6.9627e-10 molar; COASH_x = 0.0030107 molar; SUC_x = 2.1681e-07 molar; FUM_x = 7.8476e-09 molar; MAL_x = 3.2191e-08 molar; OAA_x = 0.00089236 molar; GLU_x = 9.9311e-12 molar; ASP_x = 0.00010217 molar; O2_x_dO2_x_dt (O2_x) = 6.5e-05 molar; dO2_x_dt = 0 molar per second
CO2_tot_x_dCO2_tot_x_dt (CO2_tot_x) = 0.0214 molar; dCO2_tot_x_dt = 0 molar per second; Cred_i = 9.6996e-08 molar; ATP_i = 1e-09 molar; ADP_i = 1e-09 molar; AMP_i = 1e-09 molar; PI_i = 0.00011574 molar; PYR_i = 9.1804e-10 molar; CIT_i = 1e-09 molar; ICIT_i = 1e-09 molar; AKG_i = 9.9995e-10 molar; SUC_i = 1e-09 molar
FUM_i = 1e-09 molar; MAL_i = 1e-09 molar; GLU_i = 5.7539e-12 molar; ASP_i = 4.4404e-09 molar; PYR_c = 1e-09 molar; CIT_c = 1e-09 molar; ICIT_c = 1e-09 molar; AKG_c = 1e-09 molar; SUC_c = 1e-09 molar; FUM_c = 1e-09 molar; MAL_c = 1e-09 molar; GLU_c = 5.754e-12 molar
ASP_c = 4.4404e-09 molar; H_c = 1e-07 molar; Mg_c = 0.005 molar; K_c = 0.15 molar; PI_c = 0.00011574 molar; conversion_factor_dPI_c_dt (conversion_factor) = 1; ATP_c = 1e-09 molar; conversion_factor_dATP_c_dt (conversion_factor) = 1; ADP_c = 1e-09 molar; conversion_factor_dADP_c_dt (conversion_factor) = 1; GLC_c = 1e-09 molar; G6P_c = 1e-09 molar
PCr_c = 1e-09 molar; AMP_c = 1e-09 molar; conversion_factor_dAMP_c_dt (conversion_factor) = 1; dFAD_x_dt = 0 molar per second; dFADH2_x_dt = 0 molar per second; H_x = 5.7919e-08 molar; Mg_x = 0.0046388 molar; K_x = 0.086878 molar; B_x = 0.02 molar; K_BX = 1e-07 molar